Organism: Homo sapiens

Regulation collected from pathway and interaction resources:
1. FOXP3 (Forkhead box protein P3) regulates transcription of [this gene product] [HTRIdb; PMID 20554955]
2. Binding partners, no direction known: BEX3 [HuRI, IntAct; PMID 25416956, 32296183]; BRD8 [HuRI, IntAct; PMID 25416956, 32296183]; CBX8 [HuRI, IntAct; PMID 25416956, 32296183]; CCHCR1 [HuRI, IntAct; PMID 25416956, 32296183]; CDC73 [HINT, IntAct; PMID 25910212, 25416956, 31515488]; CORO1A [HuRI, IntAct; PMID 25416956, 31515488, 32296183]; ESD [HINT, HuRI, IntAct; PMID 33961781, 25416956, 31515488, 32296183]; FAM90A1 [HuRI, IntAct; PMID 25416956, 32296183]; LENG1 [HuRI, IntAct; PMID 25416956, 32296183]; MRPL11 [HuRI, IntAct; PMID 25416956, 32296183]; PPP1R18 [HuRI, IntAct; PMID 25416956, 32296183]; SH2D4A [HuRI, IntAct; PMID 25416956, 32296183]; SNAPIN [HuRI, IntAct; PMID 32296183]; SPATC1L [HuRI, IntAct; PMID 25416956]; TLE5 [HuRI, InnateDB, IntAct; PMID 25416956, 31515488]; ZNF417 [HuRI, IntAct; PMID 25416956, 32296183]; ZNF581 [HuRI, IntAct; PMID 25416956, 32296183]; ZNF587 [HuRI, IntAct; PMID 25416956, 32296183]

Intercellular roles and location: intracellular

Target: FSD2
Identifier: A1L4K1
Protein name: Fibronectin type III and SPRY domain-containing protein 2